Organism: Desulfovibrio desulfuricans G20
Source: RegPrecise 3
Regulator type: Transcription factor
Size: 8 genes in 1 operons
Method: comparative genomics reconstruction; positions are relative to the first gene's start codon

Regulated operons:
- adh-hdrC-hdrB-hdrA-hdrD-Dde_3528-Dde_3529-Dde_3530. Sites: TGTATCAGAATGAAACA at -258 (score 4.9); GGGGTCAAATGGACACA at -200 (score 4.6). Genes: adh (Dde_3523): Alcohol dehydrogenase (EC 1.1.1.1); Acetaldehyde dehydrogenase (EC 1.2.1.10); hdrC (Dde_3524): CoB--CoM heterodisulfide reductase subunit C (EC 1.8.98.1); hdrB (Dde_3525): CoB--CoM heterodisulfide reductase subunit B (EC 1.8.98.1); hdrA (Dde_3526): CoB--CoM heterodisulfide reductase subunit A (EC 1.8.98.1); hdrD (Dde_3527): CoB--CoM heterodisulfide reductase subunit D (EC 1.8.98.1); Dde_3528: coenzyme F420 hydrogenase/dehydrogenase beta subunit domain protein; Dde_3529: heterodisulfide reductase, iron-sulfur binding subunit, putative; Dde_3530: oxidoreductase FAD/NAD(P)-binding domain protein.

Regulon: DVU2394 regulon
Biological process: Energy metabolism
Regulator family: Fis
Regulator locus tag: Dde_3536
Regulog: DVU2394 - Desulfovibrionales
